EXOSC3: pathway-derived functional interactions
Reactome functional interaction network. Organism: Homo sapiens.

- EXOSC3 acts on [catalysis] BMS1, DCAF13, DDX47, DDX49, DDX52, DHX37, EMG1, FBL, FCF1, HEATR1, IMP3, IMP4, KRR1, MPHOSPH10, NOC4L, NOL11, NOL6, NOP14, NOP56, NOP58, PDCD11, PWP2, RCL1, RPS14, RPS2, RPS6, RPS7, RPS9, RRP36, RRP7A, RRP9, SNU13, TBL3, UTP11, UTP14A, UTP15, UTP18, UTP20, UTP25, UTP3, UTP4, UTP6, WDR3, WDR36, WDR43, WDR46, WDR75.
- EXOSC3 inhibits (-) and is acted on by [activation, inhibition] ATF4.
- EXOSC3 is acted on by [activation, same complex, shared input] MTREX.
- EXOSC3 is acted on by [activation, same complex] EXOSC10, EXOSC5.
- EXOSC3 is functionally linked, without direction, to [same complex, shared input] DCP1A, DCP2, KHSRP, NCBP1, NCBP2, PABPN1, PAPOLG, PARN, RBM26, RBM27, RBM7, SRRT, TNPO1, XRN1, YTHDC1, YTHDC2, ZC3H18, ZC3H3, ZC3H4, ZCCHC8, ZFC3H1, ZFP36, ZFP36L1.
- EXOSC3 is functionally linked, without direction, to [same complex] C1D, DIS3, EXOSC1, EXOSC2, EXOSC4, EXOSC6, EXOSC7, EXOSC8, EXOSC9, HBS1L, MPHOSPH6, SKIC2, SKIC3, SKIC8, TENT4A, TENT4B, ZCCHC7.